HMX1 (SGD:S000004195)
GO-CAM causal activity model. Organism: Saccharomyces cerevisiae S288C.

Annotated activities:
- HMX1 has heme oxygenase (decyclizing) activity [direct assay: PMID 17144670]
- HMX1 acts in heme catabolic process [mutant phenotype: PMID 12840010]
- HMX1 acts in intracellular iron ion homeostasis [mutant phenotype: PMID 12840010]
- HMX1 acts in response to oxidative stress [mutant phenotype: PMID 21081499]
Other statements:
- HMX1 (located in endoplasmic reticulum) [direct assay: PMID 12840010]
- HMX1 (located in membrane) [direct assay: PMID 11566881]
- HMX1 (located in nuclear outer membrane) [direct assay: PMID 21081499]